PDLIM2: pathway-derived functional interactions
Reactome functional interaction network. Organism: Homo sapiens.

- PDLIM2 is acted on by [expression control] CTCF.